# STAT3 homodimer copmplex (Signal transducer and activator of transcription 3, STAT3, UniProt P40763)

Organism: Homo sapiens

## Function
Signal transducer and transcription activator that mediates cellular responses to interleukins, KITLG/SCF and other growth factors. May mediate cellular responses to activated FGFR1, FGFR2, FGFR3 and FGFR4. Binds to the interleukin-6 (IL-6)-responsive elements identified in the promoters of various acute-phase protein genes. Activated by IL31 through IL31RA. Cytoplasmic STAT3 represses macroautophagy by inhibiting EIF2AK2/PKR activity. Plays an important role in host defense in methicillin-resistant S.aureus lung infection by regulating the expression of the antimicrobial lectin REG3G (By similarity).